Pathway figure: Nutrient deprivation in neuroblastoma cells alters 4-hydroxynonenal-induced stress response
Paper: Nutrient deprivation in neuroblastoma cells alters 4-hydroxynonenal-induced stress response. Lars Zimmermann, et al. Oncotarget. 2017 Jan 31;8(5):8173-8188. PMC5352392, F8

Caption: Left: Cancer cells in glucose medium with or without glutamine. Right: Cancer cells in glutamine medium. In red are pathways leading to a reduction of MMP, in blue MMP increasing pathways. Thick lines indicate pathway activation. Dashed lines indicate the effects of the inhibitors DEAB and etomoxir.
